D-ribose degradation in Streptococcus agalactiae serotype V (strain ATCC BAA-611 / 2603 V/R)

Class: Carbohydrate metabolism

Sub-pathway: D-ribose 5-phosphate from beta-D-ribopyranose
Step 1 of 2: D-ribose pyranase, gene rbsD (SAG0117), UniProt Q8E280, EC 5.4.99.62
  beta-D-ribopyranose = beta-D-ribofuranose [RHEA:25432]
  Location: Cytoplasm
  Evidence for the pathway: by sequence model
